Type: protein
Organism: Homo sapiens

Curated causal relations that act on it:
SMO (Protein smoothened) up-regulates [this protein] by binding.
  Evidence (PMID 23074268; Homo sapiens; The binding occours if Smo is phosphorylated): Grk2-mediated phosphorylation of vertebrate smo allows smo to bind to beta-arrestins 1 or 2
  Evidence (PMID 15618519; Homo sapiens; The binding occours if Smo is phosphorylated): Grk2-mediated phosphorylation of vertebrate smo allows smo to bind to beta-arrestins 1 or 2

PRKCA (Protein kinase C alpha type) up-regulates the activity of [this protein] by phosphorylation at Ser163 (EKIHKRNsVRLVIRK).
  Evidence (PMID 24502978; Homo sapiens, JURKAT cell): We demonstrate that β-arrestin-1 recruitment to the TCR, and bystander TCR and CXCR4 downregulation, are mechanistically mediated by the TCR-triggered PKC-mediated phosphorylation of β-arrestin-1 at Ser163.

ERK1/2 (protein family: MAPK3, MAPK1) down-regulates [this protein] by phosphorylation.
  Evidence (PMID 10347142; Homo sapiens; inferred from 70% family members): Erk1 and erk2 phosphorylate beta-arrestin1 at ser-412 in vitro. . in the resting state, cytosolic arrestin1 proteins are constitutively phosphorylated by extracellular signal-regulated kinase (erk) at ser412, located within their distal c terminus. erk-phosphorylated arrestin1 is unable to associate with clathrin cages, whereas this constraint is removed upon its dephosphorylation

Gbeta (protein family: GNB5, GNB3, GNB1, GNB2, GNB4) down-regulates [this protein] by phosphorylation.
  Evidence (PMID 10347142; Homo sapiens; inferred from 70% family members): Erk1 and erk2 phosphorylate beta-arrestin1 at ser-412 in vitro. . in the resting state, cytosolic arrestin1 proteins are constitutively phosphorylated by extracellular signal-regulated kinase (erk) at ser412, located within their distal c terminus. erk-phosphorylated arrestin1 is unable to associate with clathrin cages, whereas this constraint is removed upon its dephosphorylation

MAPK1 (Mitogen-activated protein kinase 1) down-regulates [this protein] by phosphorylation at Ser412 (EEEDGTGsPQLNNR).
  Evidence (PMID 10347142; Homo sapiens): Erk1 and erk2 phosphorylate beta-arrestin1 at ser-412 in vitro. . in the resting state, cytosolic arrestin1 proteins are constitutively phosphorylated by extracellular signal-regulated kinase (erk) at ser412, located within their distal c terminus. erk-phosphorylated arrestin1 is unable to associate with clathrin cages, whereas this constraint is removed upon its dephosphorylation
  Evidence (PMID 15456867; Homo sapiens): Erk1 and erk2 phosphorylate beta-arrestin1 at ser-412 in vitro. . in the resting state, cytosolic arrestin1 proteins are constitutively phosphorylated by extracellular signal-regulated kinase (erk) at ser412, located within their distal c terminus. erk-phosphorylated arrestin1 is unable to associate with clathrin cages, whereas this constraint is removed upon its dephosphorylation
  Evidence (PMID 19153083; Homo sapiens): Erk1 and erk2 phosphorylate beta-arrestin1 at ser-412 in vitro. . in the resting state, cytosolic arrestin1 proteins are constitutively phosphorylated by extracellular signal-regulated kinase (erk) at ser412, located within their distal c terminus. erk-phosphorylated arrestin1 is unable to associate with clathrin cages, whereas this constraint is removed upon its dephosphorylation

MAPK3 (Mitogen-activated protein kinase 3) down-regulates [this protein] by phosphorylation at Ser412 (EEEDGTGsPQLNNR).
  Evidence (PMID 19153083; Homo sapiens): Erk1 and erk2 phosphorylate beta-arrestin1 at ser-412 in vitro. . in the resting state, cytosolic arrestin1 proteins are constitutively phosphorylated by extracellular signal-regulated kinase (erk) at ser412, located within their distal c terminus. erk-phosphorylated arrestin1 is unable to associate with clathrin cages, whereas this constraint is removed upon its dephosphorylation
  Evidence (PMID 15456867; Homo sapiens): Erk1 and erk2 phosphorylate beta-arrestin1 at ser-412 in vitro. . in the resting state, cytosolic arrestin1 proteins are constitutively phosphorylated by extracellular signal-regulated kinase (erk) at ser412, located within their distal c terminus. erk-phosphorylated arrestin1 is unable to associate with clathrin cages, whereas this constraint is removed upon its dephosphorylation
  Evidence (PMID 10347142; Homo sapiens): Erk1 and erk2 phosphorylate beta-arrestin1 at ser-412 in vitro. . in the resting state, cytosolic arrestin1 proteins are constitutively phosphorylated by extracellular signal-regulated kinase (erk) at ser412, located within their distal c terminus. erk-phosphorylated arrestin1 is unable to associate with clathrin cages, whereas this constraint is removed upon its dephosphorylation

SRC (Proto-oncogene tyrosine-protein kinase Src) down-regulates [this protein] by phosphorylation at Tyr54 (YLKERRVyVTLTCAF).
  Evidence (PMID 17456551; Homo sapiens): Using fluorescently tagged proteins combined with resonance energy transfer and image cross-correlation spectroscopy approaches, we show in live cells that beta2-adaptin phosphorylation is an important regulatory process for the dissociation of beta-arrestin-AP-2 complexes in CCPs. Finally, we show that beta2-adaptin phosphorylation is involved in the early steps of receptor internalization. Our findings not only unveil beta2-adaptin as a new Src target during AT1R internalization, but also support the role of receptor-mediated signaling in the control of clathrin-dependent endocytosis of receptors.

Regulated entity: ARRB1
Identifier: P49407
Protein name: Beta-arrestin-1